Source: MetaCyc pathway diagram

Processes:
1. 2-oxoglutarate + val <=> 3-methyl-2-oxobutanoate + glu
   catalysed by: branched-chain amino acid aminotransferase; branched chain amino acid transaminase (inhibited by 4-methyl-2-oxopentanoate, (S)-3-methyl-2-oxopentanoate, 3-methyl-2-oxobutanoate); IlvE
2. H+ + 3-methyl-2-oxobutanoate => CO2 + isobutanal
   catalysed by: pyruvate decarboxylase 3; pyruvate decarboxylase 1; KdcA (needs or is activated by Mg2+) (inhibited by phosphoramidon); pyruvate decarboxylase 2
3. NADH + isobutanal + H+ => NAD+ + isobutanol
   catalysed by: alcohol dehydrogenase II; S-hydroxymethyl-glutathione dehydrogenase/S-nitrosoglutathione dehydrogenase; alcohol dehydrogenase III; alcohol dehydrogenase I; alcohol dehydrogenase V; alcohol dehydrogenase IV

This is the pathway L-valine degradation II

Identifier: PWY-5057
